Participants:
- 1-octanoylglycerol [1-monooctanoylglycerol]: CHEBI:85241; formula C11H22O4, charge 0; SMILES CCCCCCCC(=O)OCC(O)CO
- H2O [water]: CHEBI:15377; formula H2O, charge 0; SMILES O
- octanoate: CHEBI:25646; formula C8H15O2, charge -1; SMILES CCCCCCCC(=O)[O-]
- glycerol: CHEBI:17754; formula C3H8O3, charge 0; SMILES OCC(O)CO
- H(+) [hydron]: CHEBI:15378; formula H, charge 1; SMILES [H+]
Reaction SMILES (left to right): CCCCCCCC(=O)OCC(O)CO.[H]O[H]>>CCCCCCCC(=O)[O-].OCC(O)CO.[H+]
Status: approved, chemically balanced.

Enzymes curated in Swiss-Prot (10 proteins, 6 organisms):
- Homo sapiens (Human): MGLL, Monoglyceride lipase (Q99685; physiological direction left-to-right; experimental; PMID:22969151, PMID:24368842); ABHD6, Monoacylglycerol lipase ABHD6 (Q9BV23; physiological direction left-to-right; experimental; PMID:22969151)
- Mycobacterium tuberculosis (strain ATCC 25618 / H37Rv): Rv0183, Monoacylglycerol lipase (O07427; physiological direction left-to-right; experimental; PMID:17784850)
- Bos taurus (Bovine): ABHD6, Monoacylglycerol lipase ABHD6 (Q1LZ86; physiological direction left-to-right; by similarity)
- Mus musculus (Mouse): Mgll, Monoglyceride lipase (O35678; physiological direction left-to-right; by similarity); Abhd6, Monoacylglycerol lipase ABHD6 (Q8R2Y0; physiological direction left-to-right; by similarity)
- Rattus norvegicus (Rat): Abhd6, Monoacylglycerol lipase ABHD6 (Q5XI64; physiological direction left-to-right; by similarity); Mgll, Monoglyceride lipase (Q8R431; by similarity)
- Xenopus laevis (African clawed frog): abhd6-a, Monoacylglycerol lipase abhd6-A (Q6GLL2; physiological direction left-to-right; by similarity); abhd6-b, Monoacylglycerol lipase abhd6-B (Q7SY73; physiological direction left-to-right; by similarity)

Literature: PMID:24368842, PMID:22969151, PMID:17784850

These participants make up RHEA:44328: 1-octanoylglycerol + H2O = octanoate + glycerol + H(+)
Specific form of: a 1-acylglycerol + H2O = glycerol + a fatty acid + H(+) (RHEA:34019); octanoylglycerol + H2O = octanoate + glycerol + H(+) (RHEA:48500)
